# Anthranilate synthase component

Organism: Saccharomyces cerevisiae S288C

## Subunits
Anthranilate synthase component 1 (TRP2, UniProt P00899), EC 4.1.3.27
Multifunctional tryptophan biosynthesis protein (TRP3, UniProt P00937), EC 4.1.3.27; 4.1.1.48

## Reactions catalysed
Chorismate + L-Glutamine => Pyruvic acid + L-Glutamic acid + Hydrogen Ion + 2-Aminobenzoic acid